GOLT1B: innate immunity interactions
Curated in InnateDB. Organism: Homo sapiens.

- Complex of 28 interactors (physical association). anti tag coimmunoprecipitation, epithelial cell, embryonic kidney cell line, PMID 21903422